Organism: Homo sapiens
Source: miRTarBase
Content: experimentally tested microRNA to target interactions; genes are those of the organism named

Repressed targets with strong evidence (87):
- ABCA1 (ATP binding cassette subfamily A member 1): Luciferase reporter assay; Luciferase reporter assay, qRT-PCR, Western blot (site UCAGAAAACUUAUUAACAACUGUGAAUA, AAAAUCAAAAGGCACUGUGAACU); PMID 23451058, 24608080
- APAF1 (apoptotic peptidase activating factor 1): Luciferase reporter assay, Western blotting, qRT-PCR, Flow cytometry; PMID 31452277
- APC (APC regulator of Wnt signaling pathway): Luciferase reporter assay, Western blot; Luciferase reporter assay, qRT-PCR, Western blot (site UAAUUAAUCAUGUGGCUGUGAAA); PMID 22018270, 24487055
- ATF3 (activating transcription factor 3): Immunohistochemistry (IHC), Luciferase reporter assay, Microarray, qRT-PCR, Western blotting; PMID 33230462
- BNIP3 (BCL2 interacting protein 3): Microarray, qRT-PCR, luciferasereporterassay, westernblotting (site cugauuaaUGUCUACUGUGAa); PMID 31923741
- BTG2 (BTG anti-proliferation factor 2): Flow, Luciferase reporter assay, qRT-PCR, Western blot (site GAGCAAAGCAAGGUUAGCAACUGUGAACAGAGAG, UUUGUGGGUUGAAACAAAGCUGUGAAUCACUGCA); PMID 27409164
- CCND1 (cyclin D1): Luciferase reporter assay, qRT-PCR, Western blot; PMID 21569481
- CD55 (CD55 molecule (Cromer blood group)): Luciferase reporter assay, Western blotting, qRT-PCR (site GGAAAAAGCCUGUGAAA); PMID 36741376
- CDC27 (cell division cycle 27): Luciferase reporter assay, Western blot; PMID 25943633
- CREB1 (cAMP responsive element binding protein 1): Immunohistochemistry (IHC), Luciferase reporter assay, Microarray, qRT-PCR, Western blotting (site UUUGUGCUUUUGCAUUAAACUGUAAUGUUC); PMID 32300145
- CXCL2 (C-X-C motif chemokine ligand 2): Luciferase reporter assay, Western blotting, qRT-PCR (site UCACAUGUCAGCCACUGUGA); PMID 37854860
- DKK2 (dickkopf Wnt signaling pathway inhibitor 2): Luciferase reporter assay, qRT-PCR, Western blot (site AGUCAUCACUAGCAGACUGUGAA, AGUCAUCACUAGCAGCUGAAUCG); PMID 26656471
- DPYD (dihydropyrimidine dehydrogenase): Luciferase reporter assay; PMID 24401318
- EGFR (epidermal growth factor receptor): Luciferase reporter assay (site ACUGUGAA); Luciferase reporter assay, qRT-PCR, Western blot (site UUCCUUUGUCUUCAAACUGUGAACGA, GUUCAUCCAGGCCCAACUGUGAG); Luciferase reporter assay, qRT-PCR, Western blot; PMID 23559009, 23650389, 34208765, 32039029
- FASN (fatty acid synthase): Luciferase reporter assay, Western blotting, qRT-PCR; PMID 32975270
- FBXW7 (F-box and WD repeat domain containing 7): Luciferase reporter assay, Western blot (site GCUUAAAAAAAUUACUGUGAA, CACAACUCAAGCUGAACUGUGAA); Luciferase reporter assay, Western blot (site AAGCUUAAAAAAAUUACUGUGAA, AAGCUUAAAAAAAUUCGUAAGCT); Luciferase reporter assay, Western blot, Sequencing, qrt-pcr, microarray (site AAGCUUAAAAAAAUUACUGUGAA); PMID 21460851, 26629048, 32159214
- FOXO1 (forkhead box O1): qRT-PCR, Luciferase reporter assay, Western blot; Immunohistochemistry, Northern blot, qRT-PCR, Western blot; Immunohistochemistry, qRT-PCR, Western blot; PMID 19574223, 20028871, 22213032
- FSTL1 (follistatin like 1): Luciferase reporter assay, qRT-PCR, Western blot (site ACUGUGA, UGACACU); PMID 27498552
- GATA2 (GATA binding protein 2): Luciferase reporter assay (site agccugccagcaguuacugugaau, agccugccagcaguuaagugucau); PMID 23322776
- GATA3 (GATA binding protein 3): Luciferase reporter assay (site CUGUGA); PMID 26834155
- GFPT2 (glutamine--fructose-6-phosphate transaminase 2): Luciferase reporter assay, Western blotting, Microarray, Immunohistochemistry (IHC), Immunofluorescence, ChIP-seq, qRT-PCR (site UCUCUUCAGAGUAACUGUGAA); PMID 33910455
- GRB2 (growth factor receptor bound protein 2): ChIP-seq, qRT-PCR, Luciferase reporter assay, Western blot (site UAGGUAGUGAUUAACUGUGAA); PMID 24725595
- GSK3B (glycogen synthase kinase 3 beta): ChIP, Luciferase reporter assay, qRT-PCR, Western blot (site GGGAUACAUCUCACCACUGUGAA, GGGAUACAUCUCACCCAGUGUCA); ChIP, Luciferase reporter assay, qRT-PCR, Western blot (site AGGGAUACAUCUCACCACUGUGAAU); PMID 28122350, 33172926, 32801869
- HIF1A (hypoxia inducible factor 1 subunit alpha): ChIP-seq, Luciferase reporter assay, qRT-PCR, Western blot; PMID 26292288
- HIPK2 (homeodomain interacting protein kinase 2): qRT-PCR, Western blot; PMID 20624637
- HMGCR (3-hydroxy-3-methylglutaryl-CoA reductase): Luciferase reporter assay, Next Generation Sequencing (NGS), qRT-PCR; Luciferase reporter assay, Western blotting, qRT-PCR; PMID 26646011, 32975270
- HOXA10 (homeobox A10): Luciferase reporter assay, qRT-PCR, Western blot; Luciferase reporter assay, qRT-PCR, Western blot, PAR-CLIP; PMID 23246964, 34248630
- IFNG (interferon gamma): ChIP-seq, qRT-PCR, Luciferase reporter assay, Western blot (site AAUAUUGUUGACAACUGUGAC); PMID 24725595
- IFNR (interferon production regulator): Luciferase reporter assay, qRT-PCR (site auaauuccuauaucCUGUGAc, aauauugUUGACAACUGUGAc); PMID 25030422
- IGF1 (insulin like growth factor 1): Luciferase reporter assay, ELISA, GFP reporter assay, Immunoblot, Immunoprecipitaion, qRT-PCR, Western blot (site agauggcuaacaaucugugaa, agauggcuaacaaucuaugga); PMID 21643012
- KRAS (KRas proto-oncogene, GTPase): Luciferase reporter assay (site uugaacuagcaaugccugugaaa, uucaaguagcaaugcaucucaaa); qRT-PCR, Luciferase reporter assay, Western blot (site CUGUGAA); Luciferase reporter assay, qRT-PCR, Western blot; PMID 24154848, 25436011, 31717759
- LAMP2 (lysosome associated membrane protein 2): Luciferase reporter assay (site AUCAGUCCCCACAAUUUGAGAUAAGG, ATCAGTCCGGTGAATTACTG); PMID 26993299
- LDLR (low density lipoprotein receptor): Flow cytometry, Immunocytochemistry, qRT-PCR, Western blot (site ccuGAAUGUCUUACUGUGAu); PMID 24824429
- LINC01089 (long independently transcribed non-coding RNA 1089): Luciferase reporter assay, Western blotting, qRT-PCR; PMID 32753971
- LPL (lipoprotein lipase): Luciferase reporter assay, Western blotting, qRT-PCR (site AUAGCUGGGAACCCGACUGUGAA); PMID 34831427
- MAP2K4 (mitogen-activated protein kinase kinase 4): Luciferase reporter assay, Western blot (site ACGAUCAAGUUGUUGACUGUGAU, GUAUAGUGUUCACAAACUGUGAA); Luciferase reporter assay, qRT-PCR, Western blot (site ACUGUGA, GUUACAC); PMID 24556602, 27594411
- MAPK14 (mitogen-activated protein kinase 14): LacZ reporter assay (site AUCCCACUUC------ACUGUGAG, AUCCCACUUC------GUCACAGG); PMID 27165190
- MET (MET proto-oncogene, receptor tyrosine kinase): Luciferase reporter assay, qRT-PCR, Western blot (site CCACAAAAACACUGCACUGUGAA, CCACAAAAACACUGCA); PMID 23650389
- MRC1 (mannose receptor C-type 1): ELISA, Flow, qRT-PCR, Western blot; PMID 26527689
- MYT1 (myelin transcription factor 1): Western blot, Luciferase reporter assay; PMID 18006846
- NF1 (neurofibromin 1): HITS-CLIP, luciferasereporterassay, westernblotting, qrt-pcr; HITS-CLIP, luciferasereporterassay, westernblotting, qrt-pcr (site GAAUUGCAUUUAAUCACUGUGAA); PMID 33534927, 32913547
- NFE2L2 (NFE2 like bZIP transcription factor 2): Luciferase reporter assay (site cuccuacugugaugugaaaugc); Western blot, Luciferase reporter assay, ChIP-seq,  (site CUACUGUGAU); PMID 23236440, 25226451
- PAX3 (paired box 3): Luciferase reporter assay, Reporter assay;Other (site UGUAGCUGAUCUUGCCCCUAACUGUGAAUUGU); PMID 19666532
- PDS5B (PDS5 cohesin associated factor B): Luciferase reporter assay; PMID 23451058
- PDZK1IP1 (PDZK1 interacting protein 1): Luciferase reporter assay, Western blotting, qRT-PCR, Flow cytometry (site AAAUGGCCCUAAUUUCUGUGAAA); PMID 33280497
- PEBP1 (phosphatidylethanolamine binding protein 1): Luciferase reporter assay, Western blotting, Immunohistochemistry (IHC), qRT-PCR (site GGGGGGUAUUUUGGUACUGUGAU); PMID 32580736
- PHB1 (prohibitin 1): qRT-PCR, GFP reporter assay, Western blot (site CCCACCCCAGAAAUCACUGUGAA, CCCACCCCAGAAAUCAGUCUGUA); ChIP-seq, Luciferase reporter assay, Northern blot, qRT-PCR, Western blot (site CUCCCACCCCAGAAAUCACUGUGAAAUUUCAUGA, CUCCCACCCCAGAAAUCAGUGUGCAAUUUCAUGA); Luciferase reporter assay (site CACCCCAGAAAUCACUGUGAA, CACCCCAGAAAUCAA); Luciferase reporter assay, Microarray, qRT-PCR; Luciferase reporter assay (site ACUGUGAA); qRT-PCR, GFP reporter assay, Western blot, ChIP-seq, Luciferase reporter assay, Northern blot, Other; PMID 18789835, 22505583, 24133204, 25915942, 25777779, 19135902
- PHLPP2 (PH domain and leucine rich repeat protein phosphatase 2): Immunofluorescence, Immunohistochemistry, Luciferase reporter assay, qRT-PCR, Western blot (site AGAGCACUUUUCAUUGACUGUGAA, AGACCUAAAUUCUUGGUGACACUU); PMID 28327189
- PIK3CG (phosphatidylinositol-4,5-bisphosphate 3-kinase catalytic subunit gamma): Luciferase reporter assay, qRT-PCR (site GUUGAGAC C AGC AC UC UGUGAAA, GUUGAGAC C AGC AC UC AGAGUAA); PMID 24086481
- PINK1 (PTEN induced kinase 1): Immunofluorescence, Immunoprecipitaion, Luciferase reporter assay, qRT-PCR, Western blot; PMID 27456084
- PLAG1 (PLAG1 zinc finger): Luciferase reporter assay (site ACUGUGA); PMID 27013583
- PPARG (peroxisome proliferator activated receptor gamma): Luciferase reporter assay, qRT-PCR, Western blot; Luciferase reporter assay, Western blotting, qRT-PCR (site ACCUAAGAAAUUUACUGUGAA); Luciferase reporter assay, Western blotting, qRT-PCR (site ACACCUAAGAAAUUUACUGUGAA); PMID 24244514, 37667246, 34831427
- PRKAA2 (protein kinase AMP-activated catalytic subunit alpha 2): Luciferase reporter assay, Western blot (site AAAGUGUUGUAGAACUGUGAA, AAAGUGUUGUAGAAAGTGCA); PMID 27779715
- PSAP (prosaposin): Luciferase reporter assay, Microarray, qRT-PCR, Western blot; PMID 24966325
- RARA (retinoic acid receptor alpha): Luciferase reporter assay, Microarray, qRT-PCR; PMID 25915942
- RXRA (retinoid X receptor alpha): Luciferase reporter assay, Microarray, qRT-PCR; PMID 25915942
- SCAMP3 (secretory carrier membrane protein 3): Luciferase reporter assay, Western blotting, qRT-PCR; PMID 31554889
- SEMA6A (semaphorin 6A): Luciferase reporter assay, qRT-PCR, Western blot (site GUUUACUAUGCGCAAAUACUGUGAAAUGCCCGCCAGU); PMID 22184411
- SEMA7A (semaphorin 7A (JohnMiltonHagen blood group)): ChIP-seq, qRT-PCR, Luciferase reporter assay, Western blot (site CAUGAGGGCACCGACUGUGAA, UUAUAACUUAGGCUAAACUGUGAA); PMID 24725595
- SFRP1 (secreted frizzled related protein 1): Luciferase reporter assay, qRT-PCR, Western blot (site ATAATATTTGCAACTGTGAA); Immunohistochemistry, Luciferase reporter assay, qRT-PCR, Western blot (site caaaAGCUUUGAAUACUGUGAa); Luciferase reporter assay, Western blotting, Immunohistochemistry (IHC), Immunofluorescence, qRT-PCR; PMID 28099945, 28401000, 32484208
- SIGLEC1 (sialic acid binding Ig like lectin 1): Luciferase reporter assay, Microarray, qRT-PCR, Western blot; PMID 26700765
- SLC6A8 (solute carrier family 6 member 8): Luciferase reporter assay (site cgccaaauaaugucucugugag, uuuuccaaaacuuguauacauga); PMID 26913609
- SLC7A11 (solute carrier family 7 member 11): Immunohistochemistry, Luciferase reporter assay, qRT-PCR; PMID 24516043
- SMAD2 (SMAD family member 2): Luciferase reporter assay, qRT-PCR, Western blot (site CUGCAUCCUUGGUGCACUGUGAU, CUGCAUCUGGGGUGCTGUCACAGU); PMID 28370334
- SMAD4 (SMAD family member 4): Luciferase reporter assay, qRT-PCR, Western blot (site CCUAUACCAUUCCUCCUGUGAAC, CCUAUACCAUUCCUCACUGUCAC); PMID 28370334
- SMAD5 (SMAD family member 5): Luciferase reporter assay, qRT-PCR, Western blot; PMID 26400397
- SP1 (Sp1 transcription factor): Western blot; Western blot;qRT-PCR; Luciferase reporter assay, Western blot (site AGAGAGCUUUUCACUGUGAG); PMID 18006846, 20382698, 23918807
- SP3 (Sp3 transcription factor): Western blot; Western blot;qRT-PCR; PMID 18006846, 20382698
- SP4 (Sp4 transcription factor): Western blot; Western blot;qRT-PCR; PMID 18006846, 20382698
- SPRY2 (sprouty RTK signaling antagonist 2): Immunohistochemistry, Luciferase reporter assay, Microarray, qRT-PCR, Western blot (site ATAATATTTGCAACTGTGAA, ATAATATTTGCACGGCGCCA); qRT-PCR, Western blot; ChIP-seq, Luciferase reporter assay, qRT-PCR, Western blot; Immunohistochemistry, Luciferase reporter assay, Microarray, qRT-PCR, Western blot, Other, ChIP-seq; PMID 20638779, 23650389, 23649631, 33638619
- SYK (spleen associated tyrosine kinase): Luciferase reporter assay, qRT-PCR (site UGGACAUUUUU); PMID 33402173
- TARDBP (TAR DNA binding protein): PAR-CLIP, luciferasereporterassay, westernblotting, qrt-pcr; PMID 31452277
- TCF7L2 (transcription factor 7 like 2): Luciferase reporter assay, Western blotting, qRT-PCR (site uucaucauguuUUGCUGUGAu); PMID 38372101
- TET1 (tet methylcytosine dioxygenase 1): Luciferase reporter assay, Western blotting, qRT-PCR, Immunohistochemistry (IHC) (site GGGUGGGUAUUCUUAACUGUGAC); PMID 35978806
- TFPI (tissue factor pathway inhibitor): ELISA, Luciferase reporter assay, qRT-PCR; PMID 26999003
- TGFBR2 (transforming growth factor beta receptor 2): Luciferase reporter assay, Western blotting, qRT-PCR (site GCUAAAAUUGCACACACACUGUGAA); PMID 38372101
- THRB (thyroid hormone receptor beta): Luciferase reporter assay, Northern blot, Western blot (site AGAAAUUUUAUUGUACUGUGAU, AGAAAUUUUAUUGUACUGUCCU); PMID 21149577
- TLR5 (toll like receptor 5): Luciferase reporter assay, Western blotting, qRT-PCR, RNA pull down assay (site GUCAUAGAAUUCCUGUGAA); PMID 34539823
- TP53 (tumor protein p53): Luciferase reporter assay; PMID 26687066
- TRIM27 (tripartite motif containing 27): Luciferase reporter assay, Microarray, qRT-PCR, Western blot; PMID 26700765
- USP46 (ubiquitin specific peptidase 46): PAR-CLIP, luciferasereporterassay, westernblotting, qrt-pcr (site CAUACACUAUAAUAAACUGUGAA); PMID 34239673
- WDR77 (WD repeat domain 77): Luciferase reporter assay (site ATGTGTTAAAAAGAAATTTGCAACTGTGAATAAAAGGACT, ATGTGTTAAAAAGAAATTTGCAAAGTGCATAAAAGGACT); PMID 21558443
- WEE1 (WEE1 G2 checkpoint kinase): GFP reporter assay, Luciferase reporter assay, qRT-PCR; PMID 21358821
- WNK1 (WNK lysine deficient protein kinase 1): Luciferase reporter assay (site ttgccagggatttccaaccgacc, ttgccagaggtctacaaccgacc); PMID 26378023
- YAP1 (Yes1 associated transcriptional regulator): Luciferase reporter assay, qRT-PCR, Western blot (site CUAAAUCUGUGAAG, CUAAAUGCAAUUCG); PMID 27432214
- YWHAZ (tyrosine 3-monooxygenase/tryptophan 5-monooxygenase activation protein zeta): Luciferase reporter assay, Microarray, qRT-PCR, Western blot; PMID 23236401
- ZBTB10 (zinc finger and BTB domain containing 10): Western blot, Luciferase reporter assay, Reporter assay; Reporter assay; Flow cytometry, Immunofluorescence, Immuohistochemistry, Luciferase reporter assay, Western blot, , qRT-PCR; PMID 18006846, 20382698, 23752185

Weak evidence from CLASH, PMID 23622248 (25):
IMPA1, THOC3, BMI1, ATN1, PFAS, WASHC2C, APBB2, RPS24, RPTOR, RPS18, SEC16A, ATP7B, RPL19, MYO1C, CUL1, DUSP5, CEP55, ZNF638, KMT2D, BRAT1, NME2, ZNF778, SUN2, SERBP1, LENG1

Weak evidence from Chromatin immunoprecipitation, Immunohistochemistry, qRT-PCR, PMID 26746204 (1):
EZH2

Weak evidence from HITS-CLIP, PMID 19536157 (7):
BAG2, CFDP1, FBXO46, NUDT21, PNKD, RGS6, TP53INP2

Weak evidence from HITS-CLIP, PMID 22473208 (71):
ABL2, ADAR, AGPAT3, APEX1, ATP5MC3, BMPR2, C2CD2L, CAB39, CARM1, CCNK, CCNL2, CCNT2, CELF2, CPEB4, DCUN1D4, DERL1, DYNC2LI1, E2F7, ELMO1, FARSA, FCHSD2, FEM1B, GCSAM, GLCCI1, GYS1,
HMGXB4, HNRNPF, IER3, KMT2A, KMT2C, LPCAT1, LRRC61, MED13, MED14, NPEPPS, NSD1, NUP133, OGA, PAK2, PDK1, PGM2L1, PHC2, PLXND1, PMAIP1, PNRC2, PREX1, RESF1, RNF139, RNF38, RYBP,
SEC24A, SERTAD3, SGMS1, SNX25, SUCO, SZRD1, TMBIM6, TMED5, TMSB10, TNPO1, TPT1, TRIM23, TSPYL1, TTC3, UBE2G1, UBR5, WASL, WDFY1, ZFP36L2, ZFX, ZNF627

Weak evidence from HITS-CLIP, PMID 23313552 (5):
- RUNX1 (RUNX family transcription factor 1)
- TOPBP1 (DNA topoisomerase II binding protein 1)
- SLC25A44 (solute carrier family 25 member 44)
- KHSRP (KH-type splicing regulatory protein)
- SOS1 (SOS Ras/Rac guanine nucleotide exchange factor 1)

Weak evidence from HITS-CLIP, PMID 23706177 (1):
- OLR1 (oxidized low density lipoprotein receptor 1)

Weak evidence from HITS-CLIP, PMID 23824327 (17):
- ADAMTS5 (ADAM metallopeptidase with thrombospondin type 1 motif 5)
- HINT1 (histidine triad nucleotide binding protein 1)
- HRK (harakiri, BCL2 interacting protein)
- KCTD12 (potassium channel tetramerization domain containing 12)
- MPRIP (myosin phosphatase Rho interacting protein)
- MYO1F (myosin IF)
- NR2F2 (nuclear receptor subfamily 2 group F member 2)
- RBBP5 (RB binding protein 5, histone lysine methyltransferase complex subunit)
- SLC25A25 (solute carrier family 25 member 25)
- SLC26A2 (solute carrier family 26 member 2)
- SLC6A17 (solute carrier family 6 member 17)
- SPIB (Spi-B transcription factor)
- TIMM10 (translocase of inner mitochondrial membrane 10)
- UBXN11 (UBX domain protein 11)
- WNT9B (Wnt family member 9B)
- ZNF106 (zinc finger protein 106)
- ZNF175 (zinc finger protein 175)

Weak evidence from HITS-CLIP, PMID 27418678 (1):
SEMA6D

Weak evidence from Microarray, qRT-PCR, PMID 22815788 (7):
CAB39L, CCNYL1, CNN3, CPPED1, CRISP2, ENDOU, LPIN1

Weak evidence from Next Generation Sequencing (NGS), qRT-PCR, PMID 27570566 (1):
SOCS6

Weak evidence from PAR-CLIP, PMID 20371350 (10):
- PAIP2 (poly(A) binding protein interacting protein 2)
- TMEM254 (transmembrane protein 254)
- ZBTB18 (zinc finger and BTB domain containing 18)
- H3-5 (H3.5 histone)
- FOXJ3 (forkhead box J3)
- SLC7A2 (solute carrier family 7 member 2)
- MAP1B (microtubule associated protein 1B)
- PKNOX1 (PBX/knotted 1 homeobox 1)
- ALDOA (aldolase, fructose-bisphosphate A)
- RO60 (Ro60, Y RNA binding protein)

Weak evidence from PAR-CLIP, PMID 21572407 (8):
- ADORA2B (adenosine A2b receptor)
- EIF5A2 (eukaryotic translation initiation factor 5A2)
- EN2 (engrailed homeobox 2)
- HOXB3 (homeobox B3)
- HOXD11 (homeobox D11)
- NR1D2 (nuclear receptor subfamily 1 group D member 2)
- PPIC (peptidylprolyl isomerase C)
- RGPD4 (RANBP2 like and GRIP domain containing 4)

Weak evidence from PAR-CLIP, PMID 22012620 (13):
PROX2, METTL8, ZFHX3, RNF152, TOMM40L, YIPF4, GPATCH11, CD2AP, TLNRD1, TIGD2, KRTAP13-2, BMAL1, DDI2

Weak evidence from PAR-CLIP, PMID 22100165 (3):
CDH6 MED30 TMEM167A

Weak evidence from PAR-CLIP, PMID 22291592 (1):
ZBTB20

Weak evidence from PAR-CLIP, PMID 23446348 (7):
EIF5, H2AC19, H2AC18, ZFP36, GTF2IRD2, TXNIP, FZD9

Weak evidence from PAR-CLIP, PMID 23592263 (90):
AKIRIN1, ALG9, ANKRD40, AP1G1, AP3D1, APPBP2, BDNF-AS, BUB3, CELF1, CEP162, CILK1, COASY, CSRP2, CTNND1, CYP1B1, DAZAP2, DCAF7, DYNLL2, DYRK3, EFHD2, ELL2, ERC1, FHL2, FNDC3A, FOXN2,
GNPNAT1, GSE1, HAT1, HLA-DRA, HMGN1, ITCH, ITSN2, JMY, KLHDC3, LFNG, LIN54, LONRF1, MANEA, MIGA2, MRPS14, MRPS27, NAA50, NCBP2, NDUFC2-KCTD14, NECAP1, NLK, NLN, NOLC1, NRAS, NUFIP2,
NUS1, OSBPL10, OTUD4, PDHX, PDIA5, PEG10, PIGO, PITHD1, PLA2G2D, PPIF, PSPC1, RAB14, RAP1B, RIMOC1, RREB1, SERP1, SFXN1, SFXN4, SGPL1, SNRNP27, SRSF1, TAOK1, TCIM, TGFBR1, TGFBR3,
TGOLN2, TIMCC, TMEM68, TMEM91, TOR2A, TRUB2, TSEN54, TXNDC5, UGCG, WDCP, ZFP1, ZFP36L1, ZNF148, ZNF384, ZNF618

Weak evidence from PAR-CLIP, PMID 24398324 (17):
- ARL5B (ARF like GTPase 5B)
- BEX3 (brain expressed X-linked 3)
- NEURL1B (neuralized E3 ubiquitin protein ligase 1B)
- ZNF460 (zinc finger protein 460)
- TP53INP1 (tumor protein p53 inducible nuclear protein 1)
- PLAGL2 (PLAG1 like zinc finger 2)
- H3-3B (H3.3 histone B)
- GNG12 (G protein subunit gamma 12)
- UBE2D1 (ubiquitin conjugating enzyme E2 D1)
- ACER2 (alkaline ceramidase 2)
- SLC46A3 (solute carrier family 46 member 3)
- NRBP1 (nuclear receptor binding protein 1)
- LRATD2 (LRAT domain containing 2)
- CHEK2 (checkpoint kinase 2)
- ADD1 (adducin 1)
- AP3B2 (adaptor related protein complex 3 subunit beta 2)
- PISD (phosphatidylserine decarboxylase)

Weak evidence from PAR-CLIP, PMID 26701625 (12):
- WDTC1 (WD and tetratricopeptide repeats 1)
- COPZ1 (coat protein complex I subunit zeta 1)
- SNCG (synuclein gamma)
- ATPAF1 (ATP synthase mitochondrial F1 complex assembly factor 1)
- SLC16A1 (solute carrier family 16 member 1)
- ADGRL1 (adhesion G protein-coupled receptor L1)
- FRYL (FRY like transcription coactivator)
- RETREG2 (reticulophagy regulator family member 2)
- VPS26B (VPS26 retromer complex component B)
- ZBTB37 (zinc finger and BTB domain containing 37)
- CAPN15 (calpain 15)
- HOXC11 (homeobox C11)

Weak evidence from PAR-CLIP, PMID 27292025 (4):
GIPC1, MACC1, NUP93, RABGAP1

Weak evidence from Sequencing, PAR-CLIP, PMID 20371350 (7):
ARL6IP1, USP25, ZNF800, ABHD17C, SETD1B, ID4, EIF2S2

Weak evidence from Sequencing, PMID 20371350 (49):
- KCTD14 (potassium channel tetramerization domain containing 14)
- RPP25L (ribonuclease P/MRP subunit p25 like)
- LIFR (LIF receptor subunit alpha)
- AMOTL2 (angiomotin like 2)
- LMNB2 (lamin B2)
- CYRIB (CYFIP related Rac1 interactor B)
- FAM217B (family with sequence similarity 217 member B)
- FIZ1 (FLT3 interacting zinc finger 1)
- SPICE1 (spindle and centriole associated protein 1)
- MIER3 (MIER family member 3)
- GNB5 (G protein subunit beta 5)
- GPT2 (glutamic--pyruvic transaminase 2)
- MBTD1 (mbt domain containing 1)
- HOXC6 (homeobox C6)
- MYO9A (myosin IXA)
- GPAM (glycerol-3-phosphate acyltransferase, mitochondrial)
- GRWD1 (glutamate rich WD repeat containing 1)
- TMTC3 (transmembrane O-mannosyltransferase targeting cadherins 3)
- LITAF (lipopolysaccharide induced TNF factor)
- PJA2 (praja ring finger ubiquitin ligase 2)
- VPS35 (VPS35 retromer complex component)
- RNF182 (ring finger protein 182)
- KMT5B (lysine methyltransferase 5B)
- SPATA13 (spermatogenesis associated 13)
- TERF2IP (TERF2 interacting protein)
- LYSMD3 (LysM domain containing 3)
- CDC50A (cell division cycle 50 P4-ATPase accessory subunit A)
- RPS6KA5 (ribosomal protein S6 kinase A5)
- C6orf120 (chromosome 6 open reading frame 120)
- INO80D (INO80 complex subunit D)
- TIAL1 (TIA1 cytotoxic granule associated RNA binding protein like 1)
- MKLN1 (muskelin 1)
- MKNK2 (MAPK interacting serine/threonine kinase 2)
- LBR (lamin B receptor)
- DNAJC27 (DnaJ heat shock protein family (Hsp40) member C27)
- LIMA1 (LIM domain and actin binding 1)
- ECT2 (epithelial cell transforming 2)
- PRR14L (proline rich 14 like)
- DIPK1A (divergent protein kinase domain 1A)
- ARL4C (ARF like GTPase 4C)
- MMS22L (MMS22 like, DNA repair protein)
- DPY19L3 (dpy-19 like C-mannosyltransferase 3)
- AFF4 (ALF transcription elongation factor 4)
- FOXP4 (forkhead box P4)
- TMEM170B (transmembrane protein 170B)
- STAU1 (staufen double-stranded RNA binding protein 1)
- RMND5A (required for meiotic nuclear division 5 homolog A)
- ALDH9A1 (aldehyde dehydrogenase 9 family member A1)
- SETD7 (SET domain containing 7, histone lysine methyltransferase)

Weak evidence from qRT-PCR, PMID 19948051 (1):
MMP13

Weak evidence from qRT-PCR, PMID 26793992 (1):
TBC1D9

Weak evidence from qRT-PCR, PMID 35144666 (1):
- SELP (selectin P)

microRNA: hsa-miR-27a-3p
